Pathway figure: Glutamate and GABA in Microglia-Neuron Cross-Talk in Alzheimer’s Disease
Paper: Glutamate and GABA in Microglia-Neuron Cross-Talk in Alzheimer’s Disease. Grzegorz A. Czapski, et al. Int J Mol Sci. 2021 Nov;22(21):11677. PMC8584169, F3

Caption: Glutamate (Glu) and GABA in glia–neuron cross-talk. Presynaptic [R] and extrasynaptic [r] receptors. Glutamate is synthesized from glutamine (Gln) by phosphate-activated glutaminase (PAG) and then is packed into synaptic vesicles by vesicular glutamate transporters (VGLUT1/2). After release into the synaptic cleft, glutamate binds to neuronal postsynaptic receptors for glutamate (ionotropic N-methyl-D-aspartate (NMDA), alpha-amino-3-hydroxy-5-methyl-4-isoxazolepropionate (AMPA), kainate (KA), and metabotropic mGluR1/5), to presynaptic receptors (ionotropic NMDA, AMPA, KA, and metabotropic mGluR7), and extrasynaptic receptors (mGluR2/3/4/8), but also to microglial receptors (NMDA, AMPA, KA, and mGluR2–8). Glutamate is also released by microglia via gap-junction hemichannels (e.g., Cx32) and by astrocytes via NMDA and purinergic P2X7 receptors, plasma membrane glutamate transporters, anion transporters, gap-junction hemichannels, and exocytosis. The major uptake of glutamate is performed by astrocytes via excitatory amino acid transporters (EAAT1/2). In astrocytes, glutamate is converted to glutamine by the glutamine synthetase (GS) pathway. Then, glutamine is transferred from astrocytes back to the neurons. GABA is synthesized from glutamate by glutamate decarboxylase (GAD) and then is packed into synaptic vesicles by the vesicular GABA transporter (VGAT). After release into the synaptic cleft, GABA binds to neuronal ionotropic GABAA (pre-, post-, and extrasynaptic), GABAc (pre- and postsynaptic), and metabotropic GABAB (pre-, post-, and extrasynaptic) receptors, but also to microglial GABAA/B. Both presynaptic nerve terminals and surrounding glial cells are responsible for the uptake of GABA from extracellular space. In glia, GABA is converted to glutamine, and then it is transferred back to the neurons and converted to glutamate, and finally to GABA.
